# glutathione:glutathionylspermidine amidase
KEGG reaction R08350

[Equation]
Trypanothione + H2O <=> Glutathione + Glutathionylspermidine

[Compounds]
  H2O (C00001, H2O)
  Glutathione (C00051, C10H17N3O6S)
  Trypanothione (C02090, C27H49N9O10S2)
  Glutathionylspermidine (C05730, C17H34N6O5S)

[Substrate-product pairs]
  Glutathione / Trypanothione (RC00090)
  Trypanothione / Glutathionylspermidine (RC00096)

[Pathways]
  Glutathione metabolism (map00480)
  Metabolic pathways (map01100)

[Enzymes]
  (EC 3.5.1.-)

[Orthologs]
  trypanothione synthetase/amidase (TRYS, K01833)
